nimbidiol
Mammalia, Comparative Toxicogenomics Database, MeSH C496111

Nimbidiol results in decreased activity of protein:
- LCT, MGAM, SI, TREH (PMID 22803678)

Interactions in context:
- nimbidiol inhibits the reaction [MGAM protein results in increased metabolism of maltotetraose] (PMID 22803678)
